L-tryptophan biosynthesis in Corynebacterium aurimucosum (strain ATCC 700975 / DSM 44827 / CIP 107346 / CN-1) (Corynebacterium nigricans)

Class: Amino-acid biosynthesis

Sub-pathway: L-tryptophan from chorismate
Step 2 of 5: Anthranilate phosphoribosyltransferase, gene trpD (cauri_2509), UniProt C3PKY4, EC 2.4.2.18
  N-(5-phospho-beta-D-ribosyl)anthranilate + diphosphate = 5-phospho-alpha-D-ribose 1-diphosphate + anthranilate [RHEA:11768]
  Cofactors: Mg(2+)
  Evidence for the pathway: by sequence model
Step 5 of 5: Tryptophan synthase alpha chain, gene trpA (cauri_2512), UniProt C3PKY7, EC 4.2.1.20
  (1S,2R)-1-C-(indol-3-yl)glycerol 3-phosphate + L-serine = D-glyceraldehyde 3-phosphate + L-tryptophan + H2O [RHEA:10532]
  Function: The alpha subunit is responsible for the aldol cleavage of indoleglycerol phosphate to indole and glyceraldehyde 3-phosphate.
  Evidence for the pathway: by sequence model
